Polypeptide chain elongation in Clostridium perfringens (strain ATCC 13124 / DSM 756 / JCM 1290 / NCIMB 6125 / NCTC 8237 / Type A)

Class: Protein biosynthesis

Member: Elongation factor P, gene efp (CPF_2089), UniProt Q0TPC2
  Location: Cytoplasm
  Function: Involved in peptide bond synthesis. Stimulates efficient translation and peptide-bond synthesis on native or reconstituted 70S ribosomes in vitro. Probably functions indirectly by altering the affinity of the ribosome for aminoacyl-tRNA, thus increasing their reactivity as acceptors for peptidyl transferase.
  Evidence for the pathway: by sequence model
